BCR/ABL FUSION: pathway-derived functional interactions
Reactome functional interaction network. Organism: Homo sapiens.

- BCR/ABL FUSION acts on [activation, same complex, same reaction, shared input] JAK2.
- BCR/ABL FUSION acts on [activation] GRB2, MTOR, PTEN, RPS6KB1, SHC1.
- BCR/ABL FUSION acts on and is acted on by [activation] CRKL.
- BCR/ABL FUSION is functionally linked, without direction, to [same complex, shared input] BASH.
- BCR/ABL FUSION is functionally linked, without direction, to [same complex] CD79A, CD79B.